MNXR191249: reaction in the MetaNetX namespace

Reaction: indan-1-one + H(+) + NADPH = (S)-indan-1-ol + NADP(+)
Mass and charge balanced.
Compounds:
- indan-1-one (MNXM1480; chebi:17404), C9H8O, charge 0, SMILES O=C1CCC2=CC=CC=C12
- H(+) (MNXM1; mnx:PROTON), H, charge 1, SMILES [H+]
- NADPH (MNXM738702; chebi:57783), C21H26N7O17P3, charge -4, SMILES NC(=O)C1=CN([C@@H]2O[C@H](COP(=O)([O-])OP(=O)([O-])OC[C@H]3O[C@@H](N4C=NC5=C4N=CN=C5N)[C@H](OP(=O)([O-])[O-])[C@@H]3O)[C@@H](O)[C@H]2O)C=CC1
- (S)-indan-1-ol (MNXM164010; chebi:156384), C9H10O, charge 0, SMILES O[C@H]1CCC2=CC=CC=C21
- NADP(+) (MNXM5; chebi:58349), C21H25N7O17P3, charge -3, SMILES NC(=O)C1=CC=C[N+]([C@@H]2O[C@H](COP(=O)([O-])OP(=O)([O-])OC[C@H]3O[C@@H](N4C=NC5=C4N=CN=C5N)[C@H](OP(=O)([O-])[O-])[C@@H]3O)[C@@H](O)[C@H]2O)=C1
EC numbers: 1.1.1.112 (indanol dehydrogenase); 1.1.1.184 (carbonyl reductase (NADPH)); 1.1.1.213 (3alpha-hydroxysteroid dehydrogenase (Re-specific)); 1.1.1.50 (3alpha-hydroxysteroid 3-dehydrogenase (Si-specific)); 1.1.1.62 (17beta-estradiol 17-dehydrogenase); 1.3.1.20 (trans-1,2-dihydrobenzene-1,2-diol dehydrogenase)

The same reaction in each source database:
- Rhea 16321: (S)-indan-1-ol + NADP(+) = indan-1-one + NADPH + H(+)
- SABIO-RK 7882: NADP+ + (S)-Indan-1-ol = H+ + NADPH + Indanone
